A KEGG ortholog group

## Reactions catalysed
  Betanin + UDP-glucuronate <=> Amaranthin + UDP (R08824)

## Pathways
  Betalain biosynthesis (map00965)
  Metabolic pathways (map01100)
  Biosynthesis of secondary metabolites (map01110)

## Modules
  Betacyanin biosynthesis, L-tyrosine => amaranthin (M00961)

The ortholog described above: amaranthin synthetase
KEGG ortholog K26038
Symbol: AMASY1
EC: 2.4.1.-

## References
  Imamura T et al. Isolation of amaranthin synthetase from Chenopodium quinoa and construction of an amaranthin production system using suspension-cultured tobacco BY-2 cells. Plant Biotechnol J 17:969-981 (2019) PMID:30451369
